# LISTER_ROTENONE-TREATMENT_UP

Organism: Arabidopsis thaliana
Source: PlantGSEA

Up-regulated  in microarray measurements of changes in transcript abundance after rotenone treatment (Table 2 PubmedID:14730085)

Genes (40):
- mtHsc70-1 (mitochondrial heat shock protein 70-1)
- AT1G50400 (Eukaryotic porin family protein)
- TIM17-1 (translocase inner membrane subunit 17-1)
- BCS1 (cytochrome BC1 synthesi)
- AT3G50940 (P-loop containing nucleoside triphosphate hydrolases superfamily protein)
- TIM17-2 (translocase inner membrane subunit 17-2)
- TIM50 (Haloacid dehalogenase-like hydrolase (HAD) superfamily protein)
- CLPC1 (CLPC homologue 1)
- TIM44-2 (translocase inner membrane subunit 44-2)
- HSP60-2 (heat shock protein 60-2)
- TIM23-3 (translocase inner membrane subunit 23-3)
- TIM23-1 (translocase of inner mitochondrial membrane 23)
- AT1G53030 (Cytochrome C oxidase copper chaperone (COX17))
- OXA1 (inner membrane OXA1-like protein)
- LON3 (lon protease 3)
- FTSH8 (FTSH protease 8)
- TIM10 (Tim10/DDP family zinc finger protein)
- EMB1241 (Co-chaperone GrpE family protein)
- AT5G17760 (P-loop containing nucleoside triphosphate hydrolases superfamily protein)
- AT2G19080 (metaxin-like protein)
- DEG10 (DegP protease 10)
- MTHSC70-2 (mitochondrial HSO70 2)
- FIS1B (Tetratricopeptide repeat (TPR)-like superfamily protein)
- HCC1 (electron transport SCO1/SenC family protein)
- COX17 (cytochrome c oxidase 17)
- ftsh10 (FTSH protease 10)
- BIGYIN (Tetratricopeptide repeat (TPR)-like superfamily protein)
- TOM7-2 (translocase of outer membrane 7 kDa subunit 2)
- TOM20-4 (translocase of outer membrane 20-4)
- PREP1 (presequence protease 1)
- AT1G23100 (GroES-like family protein)
- HSP60 (heat shock protein 60)
- COX15 (cytochrome c oxidase 15)
- COX19-2 (cytochrome c oxidase 19-2)
- HSP60-3A (heat shock protein 60-3A)
- AT5G49840 (ATP-dependent Clp protease)
- LON1 (lon protease 1)
- MGE1 (Co-chaperone GrpE family protein)
- DRP3A (dynamin-related protein 3A)
- SURF1 (Surfeit locus 1 cytochrome c oxidase biogenesis protein)

Collection: Literature
